Cyproheptadine
organism not stated, Comparative Toxicogenomics Database, MeSH D003533

Interactions in context:
- Cyproheptadine binds to and results in decreased activity of HRH1 protein (PMID 7650688)
- Cyproheptadine binds to and results in decreased activity of HTR2A protein (PMID 15068403)
- Cyproheptadine binds to and results in decreased activity of HTR2B protein (PMID 19346455)
